An enzyme

Reaction:
a (3R)-3-hydroxyacyl-[acyl-carrier protein] + UDP-N-acetyl-alpha-D-glucosamine = an [acyl-carrier protein] + a UDP-3-O-[(3R)-3-hydroxyacyl]-N-acetyl-alpha-D-glucosamine

Reactions in KEGG:
(3R)-3-Hydroxytetradecanoyl-[acyl-carrier protein] + UDP-N-acetyl-alpha-D-glucosamine <=> Acyl-carrier protein + UDP-3-O-(3-hydroxytetradecanoyl)-N-acetylglucosamine (R04567)
(3R)-3-Hydroxyacyl-[acyl-carrier protein] + UDP-N-acetyl-alpha-D-glucosamine <=> Acyl-carrier protein + UDP-3-O-[(3R)-3-hydroxyacyl]-N-acetyl-alpha-D-glucosamine (R12920)

Substrates:
(3R)-3-hydroxyacyl-[acyl-carrier protein]; UDP-N-acetyl-alpha-D-glucosamine

Products:
[acyl-carrier protein]; UDP-3-O-[(3R)-3-hydroxyacyl]-N-acetyl-alpha-D-glucosamine

Pathways:
Lipopolysaccharide biosynthesis (map00540)
Metabolic pathways (map01100)

Name of this enzyme: acyl-[acyl-carrier-protein]---UDP-N-acetylglucosamine O-acyltransferase
EC 2.3.1.129
Class: Transferases > Acyltransferases > Transferring groups other than aminoacyl groups
Systematic name: (3R)-3-hydroxyacyl-[acyl-carrier protein]:UDP-N-acetyl-alpha-D-glucosamine 3-O-(3-hydroxyacyl)transferase
Also called: lpxA (gene name); UDP-N-acetylglucosamine acyltransferase; uridine diphosphoacetylglucosamine acyltransferase; acyl-[acyl-carrier-protein]-UDP-N-acetylglucosamine O-acyltransferase; (R)-3-hydroxytetradecanoyl-[acyl-carrier-protein]:UDP-N-acetylglucosamine 3-O-(3-hydroxytetradecanoyl)transferase

Comment:
Involved with EC 2.4.1.182, lipid-A-disaccharide synthase, and EC 2.7.1.130, tetraacyldisaccharide 4'-kinase, in the biosynthesis of the phosphorylated glycolipid, Lipid A, in the outer membrane of Gram-negative bacteria.

Orthologs:
UDP-N-acetylglucosamine acyltransferase (lpxA, K00677): Arabidopsis LpxA; E. coli lpxA

History:
EC 2.3.1.129 created 1990, modified 2021

References:
Anderson MS et al. The biosynthesis of gram-negative endotoxin. Formation of lipid A precursors from UDP-GlcNAc in extracts of Escherichia coli. J Biol Chem 260:15536-41 (1985) PMID:3905795
Anderson MS et al. UDP-N-acetylglucosamine acyltransferase of Escherichia coli. The first step of endotoxin biosynthesis is thermodynamically unfavorable. J Biol Chem 268:19858-65 (1993) PMID:8366124
Raetz CR and Roderick SL. A left-handed parallel beta helix in the structure of UDP-N-acetylglucosamine acyltransferase. Science 270:997-1000 (1995) PMID:7481807
Williams AH and Raetz CR. Structural basis for the acyl chain selectivity and mechanism of UDP-N-acetylglucosamine acyltransferase. Proc Natl Acad Sci U S A 104:13543-50 (2007) PMID:17698807
Bainbridge BW et al. Acyl chain specificity of the acyltransferases LpxA and LpxD and substrate availability contribute to lipid A fatty acid heterogeneity in Porphyromonas gingivalis. J Bacteriol 190:4549-58 (2008) PMID:18456814
